MNXR182735: TrnRxn_cpd30703

Reaction: Yeast extract (MNXM722667) [side 1] = Yeast extract (MNXM722667) [side 2]
Mass and charge balanced. Transport between compartments.

The same reaction in each source database:
- ModelSEED rxn39127 (TrnRxn_cpd30703): Yeast extract [inside] = Yeast extract [outside]
